Drug: Hydroxychloroquine (INN)
KEGG drug D08050
Also called: Polirreumin (TN)

[Properties]
Formula: C18H26ClN3O
Exact mass: 335.1764
Mol weight: 335.87

[Efficacy]
Antimalarial

[Metabolism]
Enzyme: CYP2C8, CYP3A4

[Class]
Metabolizing enzyme substrate
DG02918  CYP2C8 substrate
DG01633  CYP3A/CYP3A4 substrate
DG02913  CYP3A4 substrate

[Classification]
Anatomical Therapeutic Chemical (ATC) classification > P ANTIPARASITIC PRODUCTS, INSECTICIDES AND REPELLENTS > P01 ANTIPROTOZOALS > P01B ANTIMALARIALS > P01BA Aminoquinolines > P01BA02 Hydroxychloroquine
Drug groups > Metabolizing enzyme substrate > DG02918  CYP2C8 substrate > DG01015  Hydroxychloroquine
Drug groups > Metabolizing enzyme substrate > DG01633  CYP3A/CYP3A4 substrate > DG02913  CYP3A4 substrate > DG01015  Hydroxychloroquine
Antimicrobials > Antiparasitics > Antmalarials > Aminoquinoline
Drug metabolizing enzymes and transporters [br08309.html] > Drug metabolizing enzymes

[Comment]
Aminoquinoline derivative
Same as: C07043
ATC code: P01BA02
Chemical structure group: DG01015
Product (DG01015): D02114<JP/US>

[Cross-references]
CAS: 118-42-3
PubChem: 96024743
ChEBI: 5801
LigandBox: D08050
J-GLOBAL: J5.298A
